Pathway figure: Metabolic regulation of dendritic cell activation and immune function during inflammation
Paper: Metabolic regulation of dendritic cell activation and immune function during inflammation. Lili Wu, et al. Front Immunol. 2023;14:1140749. PMC10030510, F2
Possible Homo sapiens genes, matched automatically to the figure's text: LDHA, HK2, MPC1, FASN, CPT1A
Possible Mus musculus genes, matched automatically to the figure's text: Ldha, Hk2, Mpc1, cx, Fasn, Cpt1a, Acc

Caption: Cellular metabolism networks. (A) Glucose is imported from the extracellular environment and can either be converted to glycogen or oxidized during glycolysis to produce adenosine triphosphate (ATP). Pyruvate produced by glycolysis can be partially oxidized to lactate to quickly regenerate the consumed nicotinamide adenine dinucleotide (NADH), or it can be translocated into the mitochondria and completely oxidized via the tricarboxylic acid (TCA) cycle. The TCA cycle can also be powered by fatty acids through fatty acid oxidation or glutamine through glutaminolysis. Electrons released by glycolysis and the TCA cycle enter the electron transport chain, which is made up of complex I-V (CI-CV), where ATP is produced through oxidative phosphorylation (OXPHOS). (B) Acetyl-CoA from pyruvate enters the TCA cycle in mitochondria. Reactions in the cycle produce NADH and FADH, which act as substrates for the electron transport chain (ETC) and thus support OXPHOS and ATP production. Figure 2 was created with Biorender.com. ACC, acetyl-CoA carboxylase; CoA, coenzyme A; CPT1a, carnitine palmitoyltransferase 1; CTP, citrate transport protein; F6P, fructose 6 phosphate; FASN, fatty acid synthase; G6P, glucose 6 phosphate; GLUT1, glucose transporter 1; HK2, hexokinase 2; LDHA, lactate dehydrogenase A; MPC1, mitochondrial pyruvate carrier 1; NADPH, nicotinamide adenine dinucleotide phosphate; PDH, pyruvate dehydrogenase; PKM2, pyruvate kinase isozyme M2;PPP, pentose phosphate pathway.
